Protein: Itpka (inositol 1,4,5-trisphosphate 3-kinase A)
Species: Mus musculus
Database: PhosphoSitePlus regulatory sites
Protein type: Carbohydrate Metabolism - inositol phosphate; EC 2.7.1.127; Kinase, lipid; Motility/polarity/chemotaxis
UniProt: Q8R071

Modified sites with a known effect (1):
- S119 phosphorylation: LQQPRRLsTSSLSST | function: molecular association, regulation | process: neural plasticity; cytoskeletal reorganization | note: Phosphorylation at S119 inhibits the ITPKA and microtubule binding | PMID 22389500
